Gnat3 (MGI:MGI:3588268)
GO-CAM causal activity model. Organism: Mus musculus.

Annotated activities:
- Gnat3 has GTPase activity [direct assay: PMID 10570481]
- Gnat3 acts causally upstream of or within sensory perception of bitter taste [mutant phenotype: PMID 15342734]
- Gnat3 acts causally upstream of or within sensory perception of taste [mutant phenotype: PMID 8657284]
- Gnat3 acts causally upstream of or within sensory perception of umami taste [mutant phenotype: PMID 12379596]
- Gnat3 acts causally upstream of or within sensory perception of sweet taste [mutant phenotype: PMID 15342734]
- Gnat3 acts causally upstream of or within G protein-coupled receptor signaling pathway [direct assay: PMID 10570481]
Other statements:
- Gnat3 (located in cytoplasm (part of brush cell of tracheobronchial tree)) [direct assay: PMID 21606356]
- Gnat3 (located in cytoplasm) [direct assay: PMID 23010799]
- Gnat3 (part of heterotrimeric G-protein complex) [physical interaction: PMID 10570481]
- Gnat3 (part of protein-containing complex) [sequence orthology: PMID 18468998]